Pathway figure: ZIP4 Regulates Pancreatic Cancer Cell Growth by Activating IL-6/STAT3 Pathway via Zinc Finger Transcription Factor CREB
Paper: ZIP4 Regulates Pancreatic Cancer Cell Growth by Activating IL-6/STAT3 Pathway via Zinc Finger Transcription Factor CREB. Yuqing Zhang, et al. Clin Cancer Res. ;16(5):1423-1430. PMC2841320, F6
Automatic matches of the figure's words to Homo sapiens gene names (unchecked): PC, STAT3, CCND1

Caption: ZIP4 overexpression causes increase of IL-6 expression and secretion through phosphorylating CREB, which in turn activates STAT3, and leads to increased cyclin D1 expression, resulting in increased cell proliferation and tumor progression.
